A biochemical reaction

Equation:
Copalyl diphosphate <=> (12E)-Labda-8(17),12,14-triene + Diphosphate

Compounds:
* Diphosphate (C00013, H4P2O7)
* Copalyl diphosphate (C11901, C20H36O7P2)
* (12E)-Labda-8(17),12,14-triene (C21729, C20H32)

Substrate-product pairs:
* Copalyl diphosphate / (12E)-Labda-8(17),12,14-triene (RC02338)

The reaction described above: (+)-copalyl-diphosphate diphosphate-lyase [(12E)-labda-8(17),12,14-triene-forming]
KEGG reaction R11860

Enzymes:
* (12E)-labda-8(17),12,14-triene synthase (EC 4.2.3.193)

Cross-references:
* RHEA: 54643
